Anorexia
Organism: Homo sapiens
Source: DisGeNet, disease

Members (17):
1. CCK, CRH, CRHR1, CRHR2, GCG, GIP, HTR4, IFNA2, IL1B, IL1RN, IL2, NPY, PYY, TNF, TNFRSF10A, TNFRSF1A, UCN2